EC 3.1.3.4: phosphatidate phosphatase (BRENDA) (part 7 of 14)
Reaction: a 1,2-diacylglycerol 3-phosphate + H2O = a 1,2-diacyl-sn-glycerol + phosphate

Function (continued):
- physiological function (LPP3 contains arginine-glycine-glutamate (RGE) cell adhesion sequence. LPP2 activity regulates S-phase entry of the cell cycle in rat2 fibroblasts); Rattus norvegicus [Brindley 2009b]
- physiological function (LPP3 is a negative regulator of inflammatory cytokines, leucocyte adhesion, cell survival, and migration in human primary aortic endothelial cells, suggesting a protective role of LPP3 against endothelial dysfunction in humans); Homo sapiens [Touat-Hamici 2016]
- physiological function (LPP3 regulates intracellular and extracellular lysophosphatidic acid and sphingosine-1-phosphate signalling through the dephosphorylation of these bioactive lipids); Mus musculus, Homo sapiens [Busnelli 2018]
- physiological function (LPP3 yields an 8fold increase in luciferase (lymphoid enhancer binding factor 1) activity); Mus musculus [Humtsoe 2010]
- physiological function (PAH1 and PAH2 are the phosphatidate phosphatase responsible for the eukaryotic pathway of galactolipid synthesis. Membrane lipid remodeling mediated by these two enzymes is an essential adaptation mechanism to cope with phosphate starvation. Complements yeast DELTAdpp1DELTAlpp1DELTApah1 in vivo); Arabidopsis thaliana [Nakamura 2009]
- physiological function (activation of fibroblasts by lysophosphatidate causes a translocation of Mg2+-dependent PAP activity to the membrane fraction within 2 min when the production of phosphatidic acid and diacylglycerol is increased by lysophosphatidate and platelet-derived growth factor. Translocations of PAP1 activity probably results from the increased presence of phosphatidic acid in membranes); Rattus norvegicus [Brindley 2009a]
- physiological function (conditional deletion of the enzyme gene leads to a decrease in the content of diacylglycerol and triacylglycerol, whereas its overexpression in both Rhodococcus jostii RHA1 and Rhodococcus opacus PD630 promotes an increase up to 10 to 15% by cellular dry weight in triacylglycerol content. Expression in the nonoleaginous strain Rhodococcus fascians F7 promotes an increase in total fatty acid content up to 7% at the expense of free fatty acid, diacylglycerol, and triacylglycerol fractions. Coexpression with Atf2 gene encoding wax ester/diacylglycerol acyltransferase results in a fourfold increase in total fatty acid content by a further increase of the free fatty acid and triacylglycerol fractions); Rhodococcus jostii [Hernandez 2015]
- physiological function (decreases the growth, survival, and tumorigenesis of ovarian cancer cells. LPP3 contains an exposed arginine-glycine-aspartate (RGD) cell adhesion sequence. LPP3 expression increases cell/cell interactions through alphavbeta3 and anti-alpha5beta1 integrins. LPP1 regulates lysophosphatidic acid-induced calcium release, NF-kappaB activation and interleukin-8 secretion in human bronchial epithelial cells); Homo sapiens [Brindley 2009b]
- physiological function (dimerization of LPP is not required for biological activity. Wun and wun2 act redundantly in germ cells as repellant factors that guide migrating germ cells in embryos. Overexpression of wun or wun2 in somatic tissues causes germ cell repulsion and death); Drosophila melanogaster [Brindley 2009b]
- physiological function (ectopic expression of lipin-1 in L6 myotube increases carnitine palmitoyltransferase-1 and delta-aminolevulinate synthase gene expression); Homo sapiens [Higashida 2008]
- physiological function (endogenous 14-3-3 proteins interact with lipin-1alpha in HEK293 cells, overexpression of 14-3-3 promotes the cytoplasmic localization of lipin-1 in 3T3-L1 adipocytes. Effect of 14-3-3 is mediated through a serine-rich domain in lipin-1. Insulin stimulates interaction with 14-3-3 and cytoplasmic localization of lipin-1alpha in 3T3-L1 adipocytes); Mus musculus [Peterfy 2010]
- physiological function (endogenous LPP2 and LPP3 form a complex. Endogenous LPP2 and LPP3 form homo- and hetero-oligomers, which differ in their subcellular localization and which may confer differing spatial regulation of phosphatidic acid and sphingosine 1-phosphate signalling); Homo sapiens [Long 2008]
- physiological function (enhanced expression of lipin-1 in a hepatocyte cell line leads to stimulation of triglyceride synthesis and secretion); Rattus norvegicus [Reue 2009]
- physiological function (enhanced expression of lipin-1 is involved in exercise-induced mitochondrial enzyme adaptations, possibly through 5'-AMP-activated protein kinase- and beta2-adrenergic receptor-related mechanisms); Rattus norvegicus [Higashida 2008]
- physiological function (expression of the gene in yeast complements the temperature-sensitive growth phenotype of the phosphatidic acid phosphatase deficient strain GHY58. In Streptomyces coelicolor, disruption of either isoform lppalpha or lppbeta has no effect on triacylglycerol accumulation. The simultaneous mutation of both genes provokes a drastic reduction in de novo triacylglycerol biosynthesis as well as in total triacylglycerol content. Overexpression of Lppalpha and Lppbeta in the wild type strain of Streptomyces coelicolor leads to a significant increase in triacylglycerol production. Membrane proteins isolated from an Escherichia coli strain expressing Lppalpha and Lppbeta display a considerable increase in phosphatidic acid phosphatase activity compared with the control strain); Streptomyces coelicolor [Comba 2013]
- physiological function (forced expression of lipid phosphate phosphatase-3 in human colon tumor (SW-480) cells potentiates tumor growth via increased beta-catenin stability and cyclin-D1 synthesis. Elevated expression of lipid phosphate phosphatase-3 has no tumorigenic effects on primary cells. Lipid phosphate phosphatase-3 regulates glioblastoma cell migration); Homo sapiens [Chatterjee 2011]
- physiological function (has essential roles in lipid droplet and phospholipid metabolism); Mus musculus [Siniossoglou 2009]
- physiological function (has essential roles in lipid droplet and phospholipid metabolism. Pah1p and its regulators are required for the maintenance of a spherical nuclear shape. Pah1p carries an acidic stretch at the C-terminal end. PAH1/SMP2 are independently identified as a dosage suppressor of the spo7DELTA and nem1DELTA deletions. Pah1p has a key signalling function in the transcriptional regulation of genes encoding phospholipid biosynthetic enzymes. Pah1p may have roles in the biogenesis of membrane-bound organelles); Saccharomyces cerevisiae [Siniossoglou 2009]
- physiological function (isoform PAH2 possesses the minimal function of phosphatidate phosphatase protein family in respiration. The enzyme is not essential for the normal growth and survival of Tetrahymena); Tetrahymena thermophila [Pillai 2017]
- physiological function (isoform Pah1p regulates lipid synthesis and composition throughout growth. An enzyme deletion mutant shows dramatic reductions in the synthesis of triacylglycerols and diacylglycerols and increases in synthesis of phospholipids, fatty acids, and ergosterol esters when compared with the wild type control. Pahip is dephosphorylated by the Nem1p-Spo7p protein phosphatase complex. Nem1 deletion mutant cells exhibit defects in triacylglycerol synthesis and lipid metabolism that mirror those imparted by the Pah1 deletion mutation); Saccharomyces cerevisiae [Pascual 2013]
- physiological function (isoform lipin-1gamma plays a specialized role in regulating brain lipid metabolism); Homo sapiens [Wang 2011]
- physiological function (key role for LPP3 in orchestrating phosphatase and tensin-mediated beta-catenin/lymphoid enhancer binding factor 1 signaling in endothelial cell migration, cell-cell adhesion, and formation of branching point structures. In subconfluent endothelial cells, LPP3 induces expression of fibronectin via beta-catenin/lymphoid enhancer binding factor 1 signaling in a phosphatase and tensin homologue-dependent manner. In confluent endothelial cells, depletion of p120-catenin restores LPP3-mediated beta-catenin/lymphoid enhancer binding factor 1 signaling. In confluent endothelial cells, depletion of p120-catenin restores LPP3-mediated beta-catenin/lymphoid enhancer binding factor 1 signaling. C-terminal domain of LPP3 regulates the expression of p120ctn and VE-cadherin as well as formation of branching point structures. LPP1 and LPP2 have no effect on luciferase (lymphoid enhancer binding factor 1) activity, whereas LPP3 yields an 9fold increase in luciferase activity. LPP1 and LPP2 show no change in basal phosphorylation of beta-catenin); Homo sapiens [Humtsoe 2010]
- physiological function (key role for lipin-1 in adipocyte differentiation and lipid biosynthesis); Mus musculus [Brindley 2009a]
- physiological function (lipid phosphate phosphatase 2 is a part of abscisic acid signalling and participates to the regulation of stomatal movements); Arabidopsis thaliana [Paradis 2011]
- physiological function (lipid phosphate phosphatase 3 regulates adipocyte sphingolipid synthesis, but not developmental adipogenesis or diet-induced obesity in mice); Mus musculus [Federico 2018]
- physiological function (lipid phosphate phosphatase mediates germ cell-germ cell repulsion, this repulsion is necessary for germ cell dispersal and proper transepithelial migration at the onset of migration and for the equal sorting of the germ cells between the two embryonic gonads during their migration); Drosophila melanogaster [Renault 2010]
- physiological function (lipin 1 is a potentially important link between triacylglycerol synthesis and adipose tissue inflammation. Lipin 1 represses nuclear factor of activated T-cells c4 transcriptional activity through protein-protein interaction and in the context of at least two different composite elements. Specific residues required for interaction with lipin 1 are contained within the RHD/DNA binding domain and carboxy terminus of nuclear factor of activated T-cells c4. Lipin 1 is present at the promoters of nuclear factor of activated T-cells c4 transcriptional targets in vivo. Lipin 1 protein and total PAP activity are decreased with increasing adiposity in the visceral, but not subcutaneous, fat pads of ob/ob mice. Lipin 1 can act to repress or activate transcription factors. Lipin 1 interacts with nuclear factor of activated T-cells c4 bound to DNA and is present at the promoters of nuclear factor of activated T-cells target genes. Lipin 1 recruits a histone deacetylase to repress nuclear factor of activated T-cells c4 transcription); Mus musculus [Kim 2010]
- physiological function (lipin 1 may play a role in blood pressure regulation, especially in men. The minor allele of rs10495584 is nominally associated with lower mean systolic and diastolic blood pressures in men, but not in women); Homo sapiens [Ong 2008]
- physiological function (lipin 1beta appears to be involved in the pathogenesis of insulin resistance in polycystic ovary syndrome); Homo sapiens [Mlinar 2008]
- physiological function (lipin 2 plays an important role as a hepatic PAP-1 enzyme. Lipin 2 overexpression increases PAP-1 activity in HepG2 cells. Increased hepatic expression of lipin 2 plays a role in increased hepatic triglyceride synthesis rates in ob/ob mice); Mus musculus [Han 2010]
- physiological function (lipin is needed for lipid storage and development. Lipin activity is needed for normal nuclear structure in dividing cells); Caenorhabditis elegans [Golden 2009]
- physiological function (lipin proteins play a dual function in lipid metabolism by acting as phosphatidate phosphatase enzymes and as transcriptional regulators. Lipin-1 is a key integrator of hormonal signals to the liver in diabetic dyslipidemia. Lipin-1 also induces the expression of key adipogenic transcription factors including PPARgamma and C/EBPalpha. Isoforms lipin-1alpha and lipin-1beta exert complementary roles in adipocyte differentiation. While lipin-1alpha induces the expression of adipogenic transcription factors, lipin-1beta induces the expression of lipid synthesis genes encoding, e.g., fatty acid synthase and diacylglycerol acyltransferase. Hepatic very low density lipoprotein synthesis and secretion is highly influenced by the expression of lipin-1. Membrane dynamics (conveyor) for very low density lipoprotein assembly/secretion are regulated by lipin-1); Mus musculus, Homo sapiens, Rattus norvegicus [Bou Khalil 2010]
- physiological function (lipin proteins serve an important role in regulating the balance of lipid intermediates, including phosphatidic acid and diacylglycerol, and maintenance of cellular lipid homeostasis); Homo sapiens [Brindley 2009a]
- physiological function (lipin-1 accounts for all of the PAP activity in adipose tissue and skeletal muscle, but only part of the activity in liver, heart, kidney, and brain. Enhanced lipin-1 expression in adipose tissue or skeletal muscle promotes obesity. Lipin-2 and/or lipin-3 are capable of promoting VLDL synthesis and secretion); Mus musculus [Reue 2009]
- physiological function (lipin-1 may be a mediator of glucocorticoid effects in conditions such as fasting and obesity, genetic variations in this response may contribute to interindividual variations in lipin-1 expression levels. Glucocorticoid-induced Lpin1 regulation leads to increased protein and PAP1 activity); Mus musculus [Zhang 2008b]
- physiological function (lipin-1alpha may act as a sumoylation-regulated transcriptional coactivator in brain. Sumoylated forms of lipin-1 in muscle and liver are only marginally present. Lipin-1 (including both the alpha and beta isoforms) is modified by sumoylation at two consensus sumoylation sites, is sumoylated at relatively high levels in brain. No sumoylation of the related proteins lipin-2 and lipin-3); Mus musculus [Liu 2009]
- physiological function (lipin-2 expression in adipose tissue may compensate for lack of lipin-1); Homo sapiens [Reue 2009]
- physiological function (lipin-2 has transcriptional coactivator activity for peroxisome proliferator-activated receptor-response elements similar to lipin-1. Lipin-1A activates PPRE-luciferase expression ca. 2fold); Mus musculus [Donkor 2009]
- physiological function (lipin1 reinforces the positive feedback loop between CCAAT/enhancer-binding protein alpha and peroxisome proliferator-activated receptor gamma2, which is essential for adipogenesis and the maintenance of adipocyte functions. Lipin1 is necessary and accelerates 3T3-L1 adipocyte differentiation. Lipin1 maintains the expression of adipocyte functional genes in 3T3-L1 mature adipocytes. Lipin1 functions by interacting with and activating peroxisome proliferator-activated receptor gamma2); Homo sapiens [Koh 2008]
- physiological function (lipins are essential regulators of fat metabolism, adipogenesis, and organelle biogenesis); Saccharomyces cerevisiae [Karanasios 2010]
- physiological function (lpin-1 affects dynamics of the peripheral endoplasmic reticulum. The enzyme has no detectable effect on nuclear envelope assembly and expansion, but is crucially required for nuclear envelope breakdown and lamin depolymerization during mitosis. Lpin-1 acts independently of nuclear pore complexes and the transmembrane nucleoporin gp210); Caenorhabditis elegans [Gorjanacz 2009]
- physiological function (phosphatidate phosphatase activity is essential in protecting cells from palmitoleic acid (fatty acid)-induced toxicity); Saccharomyces cerevisiae [Fakas 2011]
- physiological function (phosphatidic acid phosphatase enzymes, PAH1 and PAH2, are capable of repressing phospholipid biosynthesis at the endoplasmic reticulum in Arabidopsis thaliana. PAH1/2 play a role in the provision of eukaryotic substrate for galactolipid synthesis in leaves); Arabidopsis thaliana [Eastmond 2011]
- physiological function (physiologically relevant increases in LPP1 activity in mouse embryonic fibroblasts (isolated from transgenic mice with 20 gene copies of LPP1) reduces lysophosphatidic acid- and platelet-derived growth factor-activation of ERK-1/2 and migration, resulting from down-regulation of typical proteinkinase C isoform(s) which are required for regulation of cell migration); Mus musculus [Pyne 2009]
- physiological function (stable overexpression of LPP1 or LPP2 reduces sphingosine 1-phosphate, lysophosphatidic acid- and thrombin-induced activation of ERK-1/2); Homo sapiens [Pyne 2009]
- physiological function (sterol-mediated regulation of lipin 1 gene transcription modulates triglyceride accumulation); Homo sapiens [Ishimoto 2009]
- physiological function (the enzyme activity is required to support hepatitis C virus infection); Homo sapiens [Mingorance 2018]
- physiological function (the enzyme plays an important role in hyphal growth, adaptability to environmental stresses, and virulence); Candida albicans [Mu 2019]
- physiological function (the lipin 1 polybasic motif is critical for lipin1beta function in phospholipid and neutral lipid metabolism. Lipin1beta also functions as transcriptional coactivator. Both the transcriptional and metabolic functions of lipin 1 are required for full complementation of the adipogenic differentiation of lipin-deficient MEF cells. Lipin1 is also an amplifier of PGC-1alpha, a nuclear coactivator of PPAR-alpha responsive gene transcription); Mus musculus [Ren 2010]
- physiological function (the lipin1 gene may have a crucial effect on body lipid accumulation in pigs, whereas the lipin-beta isoform may play an important role in intramuscular fat deposition in obese pigs); Sus scrofa [Wang 2010]
- physiological function (wunen generates a phospholipid gradient and thereby repels germ cells towards higher phospholipid levels and away from the midline. Wunen/wunen-2 also governs the death of mis-migrating germ cells and survival of pole cells which compete for a common phospholipid substrate with somatic cells); Drosophila melanogaster [Pyne 2009]

Expression:
- LPIN1 mRNA does not change in cells transfected with SREBP-2 siRNA. Both the sterol regulatory element and the nuclear factor Y-binding site are important in the regulation of LPIN1 transcription; Homo sapiens [Ishimoto 2009]
- expression of lipin 1beta in viscera adipose tissue does not correlate with PPARG, LPL, LIPE, adiponectin and SLC2A4 gene expression; Homo sapiens [Mlinar 2008]
- lipin 2 protein content is increased in fld liver independent of changes in steady-state Lpin2 mRNA levels. Lipin 2 is dynamically regulated in liver but is not a target gene of peroxisome proliferator-activated receptorgamma-coactivator 1alpha; Mus musculus [Han 2010]
- lipin-1 gene expression is regulated in a glucocorticoid receptor-dependent manner; Mus musculus, Homo sapiens [Zhang 2008b]
- no difference in lipin-alpha mRNA expression between Rongchang pigs with high or low intramuscular fat; Sus scrofa [Wang 2010]
- down-regulated (LPIN1 mRNA levels decrease significantly after transfection with LPIN1 siRNA. LPIN1 mRNA levels are reduced to ca. 0.6fold after transfection with SREBP-1 siRNA); Homo sapiens [Ishimoto 2009]
- down-regulated (LPP2 expression is down-regulated by abscisic acid (0.01 mM)); Arabidopsis thaliana [Paradis 2011]
- down-regulated (LPP3 expression is negatively correlated with vascular endothelial growth factor expression); Homo sapiens [Touat-Hamici 2016]
- down-regulated (RNAi against lipin 2 markedly reduces PAP-1 activity in hepatocytes from both wild-type and fld mice and suppresses triglyceride synthesis under conditions of high fatty acid availability); Mus musculus [Han 2010]
- down-regulated (RNAi downregulation of lpin-1); Caenorhabditis elegans [Gorjanacz 2009]
- down-regulated (downregulation of LPIN-1 by RNAi); Caenorhabditis elegans [Golden 2009]
- down-regulated (hepatic lipin-1 expression is selectively repressed by insulin); Mus musculus, Homo sapiens [Bou Khalil 2010]
- down-regulated (homozygous T-DNA-tagged mutants of PAH1 and PAH2 do not express their respective full-length mRNAs); Arabidopsis thaliana [Nakamura 2009]
- down-regulated (in polycystic ovary syndrome patients, lipin 1beta expression in subcutaneous and visceral adipose tissue depots is lower than in controls. In polycystic ovary syndrome patients, visceral adipose lipin 1beta expression correlates negatively with homeostasis model assessment-insulin resistance, body mass index and waist circumference. Subcutaneous lipin 1beta expression in polycystic ovary syndrome patients correlates negatively with body mass index, waist circumference and plasma triglycerides); Homo sapiens [Mlinar 2008]
- down-regulated (in the 3T3-L1 cell line, lipin-2 protein levels decline dramatically as adipocyte differentiation proceeds to become virtually undetectable in mature adipocytes, when lipin-1 is expressed at high levels); Mus musculus [Brindley 2009a]
- down-regulated (lipin 1 knockdown by shRNA, decline in lipin 1 expression with increasing obesity in ob/ob mice); Mus musculus [Kim 2010]
- up-regulated (LPP3 expression is up-regulated by abscisic acid (0.01 mM)); Arabidopsis thaliana [Paradis 2011]
- up-regulated (Wunens are normally expressed in somatic tissues that germ cells avoid); Drosophila melanogaster [Brindley 2009b]
- up-regulated (both lipin 2 mRNA and protein expression are significantly induced by food deprivation. Lipin 2 knockdown leads to a compensatory increase in Lpin3 mRNA expression, especially in fld hepatocytes); Mus musculus [Han 2010]
- up-regulated (enzyme activity is induced during lipogenesis); Yarrowia lipolytica [Hardman 2018]
- up-regulated (epidermal growth factor increases LPP3 mRNA in HeLa cells. Androgen increases LPP1 mRNA in adenocarcinoma cells); Homo sapiens [Pyne 2009]
- up-regulated (expression is induced throughout growth and the induction in the stationary phase is stimulated by inositol supplementation. The Ino2p/Ino4p/Opi1p regulatory circuit and transcription factors Gis1p and Rph1p mediated this regulation); Saccharomyces cerevisiae [Pascual 2013]
- up-regulated (hepatic lipin-1 expression is selectively stimulated by glucocorticoids. The expression of lipin-1 is markedly up-regulated under stress conditions); Homo sapiens [Bou Khalil 2010]
- up-regulated (hepatic lipin-1 expression is selectively stimulated by glucocorticoids. The expression of lipin-1 is markedly upregulated under stress conditions); Mus musculus [Bou Khalil 2010]
- up-regulated (hepatic lipin-1 expression levels and VLDL secretion both increase in obese individuals following gastric bypass surgery); Mus musculus [Reue 2009]
- up-regulated (in the 3T3-L1 cell line, lipin-2 protein levels are highest in preadipocytes); Mus musculus [Brindley 2009a]
- up-regulated (lipin-1A and -B expression levels increase dramatically during differentiation of 3T3-L1 preadipocytes to mature adipocytes. Glucocorticoids are the stimulus for the induction of lipin-1 expression in differentiating adipocytes. Lpin1 glucocorticoid response element binds to the glucocorticoid receptor and leads to transcriptional activation in adipocytes and hepatocytes. The Lpin1 promoter directly binds the glucocorticoid receptor in a hormone-dependent manner. Dexamethasone rapidly induces lipin-1 gene expression in a dose-dependent manner, it acts at the level of lipin-1 gene transcription. In response to 0.001 mM dexamethasone treatment, lipin-1B mRNA levels increase as early as 1 h, and lipin-1A levels after 2 h, whereby lipin-1B levels peak with a 7fold induction at 2 h and lipin-1A levels increase to a maximum of 3fold above baseline and remain elevated near this level throughout 24 h. Adipose tissue lipin-1 expression is increased in conditions associated with increased local glucocorticoid concentrations in vivo); Mus musculus [Zhang 2008b]
- up-regulated (lipin-2 is most prominently expressed in liver, where levels are much higher than lipin-1, and also in kidney, lung, gastrointestinal tract, and specific regions of the brain. Fasting induces hepatic lipin-1 by 25fold and lipin-2 by 5fold. Lipin-2 is also expressed in circulating red blood cells and sites of lymphopoiesis, like bone marrow, thymus, and spleen); Mus musculus [Donkor 2009]
- up-regulated (lipin1 is induced in the late stages of adipocyte differentiation. During the maturation of adipocytes, the increase of lipin1alpha is less than that of lipin1beta. CCAAT/enhancer-binding protein alpha directly controls the expression of lipin1, overexpression of CCAAT/enhancer-binding protein alpha activates the lipin1 promoter (from nt -1340 to -524) about 6fold over the basal activity in a transient transfection assay); Homo sapiens [Koh 2008]
- up-regulated (mRNA in rat triceps muscle is increased by approximately 2fold after an acute bout of endurance swimming exercise. Lipin-1 mRNA expression in the triceps muscle, compared with that of the control muscle, significantly increases by 85% and 71% immediately after 3- and 6-h swimming exercise, respectively. Lipin-1 mRNA expression in rat triceps muscle is significantly elevated at 6 h after subcutaneous injections of 5-aminoimidazole-4-carboxamide ribonucleoside (AICAR) by 82% or clenbuterol by 3fold, which are 5'-AMP-activated protein kinase and beta2-adrenergic receptor activators, respectively); Rattus norvegicus [Higashida 2008]
- up-regulated (positive correlation between lipin-1 expression levels in adipose tissue and insulin sensitivity in obese subjects with normal or impaired glucose tolerance and in healthy young men. Lipin-1 expression is induced in adipocytes by insulin-sensitizing drugs such as thiazolidinediones and harmine. Lipin-2 expression in human adipose tissue); Homo sapiens [Reue 2009]
- up-regulated (sterol regulatory element-binding protein 1 (SREBP-1) and nuclear factor Y are necessary for the activation of LPIN1 transcription. Induction of the LPIN1 gene by sterol depletion. The region between nucleotides -2428 and -2378 of the LPIN1 promoter contains sequences that mediate the induction of LPIN1 by sterol depletion. LPIN1 mRNA levels are induced 3.3fold in lipoprotein-deficient serum medium relative to those in sterol-containing medium. In statin-containing medium, LPIN1 mRNA increases 7.2fold); Homo sapiens [Ishimoto 2009]
- up-regulated (subcutaneous lipin 1beta expression in polycystic ovary syndrome patients correlates positively with high density lipoprotein-cholesterol. Expression of lipin 1beta in subcutaneous adipose tissue correlates positively with PPARG, LPL, LIPE, adiponectin and SLC2A4 gene expression); Homo sapiens [Mlinar 2008]
- up-regulated (the enzyme activity is induced at the early exponential phase); Yarrowia lipolytica [Hardman 2017]
- up-regulated (the longissimus dorsi muscle of Rongchang obese pigs have a higher level of mRNA expression for lipin1 and its isoforms than PIC lean pigs. Rongchang pigs with higher intramuscular fat content have a higher lipin1 and lipin-beta mRNA expression in longissimus dorsisi muscle than Rongchang pigs with lower intramuscular fat content); Sus scrofa [Wang 2010]
- up-regulated (total lipin-1 mRNA expression is significantly induced by dexamethasone in human preadipocytes and differentiated adipocytes); Homo sapiens [Zhang 2008b]
- up-regulated (wild type cells supplemented with palmitoleic acid exhibit an induction in phosphatidate phosphatase activity); Saccharomyces cerevisiae [Fakas 2011]

References:
[Long 2008] Long, J.S.; Pyne, N.J.; Pyne, S. Lipid phosphate phosphatases form homo- and hetero-oligomers: catalytic competency, subcellular distribution and function (2008), Biochem. J., 411, 371-377.
[Ong 2008] Ong, K.L.; Leung, R.Y.; Wong, L.Y.; Cherny, S.S.; Sham, P.C.; Lam, T.H.; Lam, K.S.; Cheung, B.M. Association of a polymorphism in the lipin 1 gene with systolic blood pressure in men (2008), Am. J. Hypertens., 21, 539-545.
[Higashida 2008] Higashida, K.; Higuchi, M.; Terada, S. Potential role of lipin-1 in exercise-induced mitochondrial biogenesis (2008), Biochem. Biophys. Res. Commun., 374, 587-591.
[Brindley 2009a] Brindley, D.N.; Pilquil, C.; Sariahmetoglu, M.; Reue, K. Phosphatidate degradation: phosphatidate phosphatases (lipins) and lipid phosphate phosphatases (2009), Biochim. Biophys. Acta, 1791, 956-961.
[Pyne 2009] Pyne, S.; Lee, S.C.; Long, J.; Pyne, N.J. Role of sphingosine kinases and lipid phosphate phosphatases in regulating spatial sphingosine 1-phosphate signalling in health and disease (2009), Cell. Signal., 21, 14-21.
[Mlinar 2008] Mlinar, B.; Pfeifer, M.; Vrtacnik-Bokal, E.; Jensterle, M.; Marc, J. Decreased lipin 1 beta expression in visceral adipose tissue is associated with insulin resistance in polycystic ovary syndrome (2008), Eur. J. Endocrinol., 159, 833-839.
[Koh 2008] Koh, Y.K.; Lee, M.Y.; Kim, J.W.; Kim, M.; Moon, J.S.; Lee, Y.J.; Ahn, Y.H.; Kim, K.S. Lipin1 is a key factor for the maturation and maintenance of adipocytes in the regulatory network with CCAAT/enhancer-binding protein alpha and peroxisome proliferator-activated receptor gamma 2 (2008), J. Biol. Chem., 283, 34896-34906.
[Ishimoto 2009] Ishimoto, K.; Nakamura, H.; Tachibana, K.; Yamasaki, D.; Ota, A.; Hirano, K.; Tanaka, T.; Hamakubo, T.; Sakai, J.; Kodama, T.; Doi, T. Sterol-mediated regulation of human lipin 1 gene expression in hepatoblastoma cells (2009), J. Biol. Chem., 284, 22195-22205.
[Donkor 2009] Donkor, J.; Zhang, P.; Wong, S.; OLoughlin, L.; Dewald, J.; Kok, B.P.; Brindley, D.N.; Reue, K. A conserved serine residue is required for the phosphatidate phosphatase activity but not the transcriptional coactivator functions of lipin-1 and lipin-2 (2009), J. Biol. Chem., 284, 29968-29978.
[Han 2010] Han, G.S.; Carman, G.M. Characterization of the human LPIN1-encoded phosphatidate phosphatase isoforms (2010), J. Biol. Chem., 285, 14628-14638.
[Peterfy 2010] Peterfy, M.; Harris, T.E.; Fujita, N.; Reue, K. Insulin-stimulated interaction with 14-3-3 promotes cytoplasmic localization of lipin-1 in adipocytes (2010), J. Biol. Chem., 285, 3857-3864.
[Gorjanacz 2009] Gorjanacz, M.; Mattaj, I.W. Lipin is required for efficient breakdown of the nuclear envelope in Caenorhabditis elegans (2009), J. Cell Sci., 122, 1963-1969.
[Golden 2009] Golden, A.; Liu, J.; Cohen-Fix, O. Inactivation of the C. elegans lipin homolog leads to ER disorganization and to defects in the breakdown and reassembly of the nuclear envelope (2009), J. Cell Sci., 122, 1970-1978.
[Zhang 2008b] Zhang, P.; OLoughlin, L.; Brindley, D.N.; Reue, K. Regulation of lipin-1 gene expression by glucocorticoids during adipogenesis (2008), J. Lipid Res., 49, 1519-1528.
[Reue 2009] Reue, K.; Dwyer, J.R. Lipin proteins and metabolic homeostasis (2009), J. Lipid Res., 50 Suppl, S109-S114.
[Brindley 2009b] Brindley, D.N.; Pilquil, C. Lipid phosphate phosphatases and signaling (2009), J. Lipid Res., 50 Suppl, S225-S230.
[Wang 2010] Wang, Q.; Ji, C.; Huang, J.; Yang, F.; Zhang, H.; Liu, L.; Yin, J. The mRNA of lipin1 and its isoforms are differently expressed in the longissimus dorsi muscle of obese and lean pigs (2010), Mol. Biol. Rep., 38, 319-325.
[Humtsoe 2010] Humtsoe, J.O.; Liu, M.; Malik, A.B.; Wary, K.K. Lipid phosphate phosphatase 3 stabilization of beta-catenin induces endothelial cell migration and formation of branching point structures (2010), Mol. Cell. Biol., 30, 1593-1606.
[Kim 2010] Kim, H.B.; Kumar, A.; Wang, L.; Liu, G.H.; Keller, S.R.; Lawrence, J.C.; Finck, B.N.; Harris, T.E. Lipin 1 represses NFATc4 transcriptional activity in adipocytes to inhibit secretion of inflammatory factors (2010), Mol. Cell. Biol., 30, 3126-3139.
[Liu 2009] Liu, G.H.; Gerace, L. Sumoylation regulates nuclear localization of lipin-1alpha in neuronal cells (2009), PLoS ONE, 4, e7031.
[Nakamura 2009] Nakamura, Y.; Koizumi, R.; Shui, G.; Shimojima, M.; Wenk, M.R.; Ito, T.; Ohta, H. Arabidopsis lipins mediate eukaryotic pathway of lipid metabolism and cope critically with phosphate starvation (2009), Proc. Natl. Acad. Sci. USA, 106, 20978-20983.
[Siniossoglou 2009] Siniossoglou, S. Lipins, lipids and nuclear envelope structure (2009), Traffic, 10, 1181-1187.
[Bou Khalil 2010] Bou Khalil, M.; Blais, A.; Figeys, D.; Yao, Z. Lipin - The bridge between hepatic glycerolipid biosynthesis and lipoprotein metabolism (2010), Biochim. Biophys. Acta, 1801, 1249-1259.
[Renault 2010] Renault, A.D.; Kunwar, P.S.; Lehmann, R. Lipid phosphate phosphatase activity regulates dispersal and bilateral sorting of embryonic germ cells in Drosophila (2010), Development, 137, 1815-1823.
[Wang 2011] Wang, H.; Zhang, J.; Qiu, W.; Han, G.S.; Carman, G.M.; Adeli, K. Lipin-1gamma isoform is a novel lipid droplet-associated protein highly expressed in the brain (2011), FEBS Lett., 585, 1979-1984.
[Fakas 2011] Fakas, S.; Qiu, Y.; Dixon, J.L.; Han, G.S.; Ruggles, K.V.; Garbarino, J.; Sturley, S.L.; Carman, G.M. Phosphatidate phosphatase activity plays key role in protection against fatty acid-induced toxicity in yeast (2011), J. Biol. Chem., 286, 29074-29085.
[Ren 2010] Ren, H.; Federico, L.; Huang, H.; Sunkara, M.; Drennan, T.; Frohman, M.; Smyth, S.; Morris, A. A phosphatidic acid binding/nuclear localization motif determines lipin1 function in lipid metabolism and adipogenesis (2010), Mol. Biol. Cell, 21, 3171-3181.
[Chatterjee 2011] Chatterjee, I.; Humtsoe, J.O.; Kohler, E.E.; Sorio, C.; Wary, K.K. Lipid phosphate phosphatase-3 regulates tumor growth via beta-catenin and Cyclin-D1 signaling (2011), Mol. Cancer, 10, 51.
[Paradis 2011] Paradis, S.; Villasuso, A.L.; Aguayo, S.S.; Maldiney, R.; Habricot, Y.; Zalejski, C.; Machado, E.; Sotta, B.; Miginiac, E.; Jeannette, E. Arabidopsis thaliana lipid phosphate phosphatase 2 is involved in abscisic acid signalling in leaves (2011), Plant Physiol. Biochem., 49, 357-362.
[Eastmond 2011] Eastmond, P.J.; Quettier, A.L.; Kroon, J.T.; Craddock, C.; Adams, N.; Slabas, A.R. A phosphatidate phosphatase double mutant provides a new insight into plant membrane lipid homeostasis (2011), Plant Signal. Behav., 6, 526-527.
[Karanasios 2010] Karanasios, E.; Han, G.S.; Xu, Z.; Carman, G.M.; Siniossoglou, S. A phosphorylation-regulated amphipathic helix controls the membrane translocation and function of the yeast phosphatidate phosphatase (2010), Proc. Natl. Acad. Sci. USA, 107, 17539-17544.
[Hernandez 2015] Hernandez, M.A.; Comba, S.; Arabolaza, A.; Gramajo, H.; Alvarez, H.M. Overexpression of a phosphatidic acid phosphatase type 2 leads to an increase in triacylglycerol production in oleaginous Rhodococcus strains (2015), Appl. Microbiol. Biotechnol., 99, 2191-2207.
[Pascual 2013] Pascual, F.; Soto-Cardalda, A.; Carman, G.M. PAH1-encoded phosphatidate phosphatase plays a role in the growth phase- and inositol-mediated regulation of lipid synthesis in Saccharomyces cerevisiae (2013), J. Biol. Chem., 288, 35781-35792.
[Comba 2013] Comba, S.; Menendez-Bravo, S.; Arabolaza, A.; Gramajo, H. Identification and physiological characterization of phosphatidic acid phosphatase enzymes involved in triacylglycerol biosynthesis in Streptomyces coelicolor (2013), Microb. Cell Fact., 12, 0009.
[Busnelli 2018] Busnelli, M.; Manzini, S.; Parolini, C.; Escalante-Alcalde, D.; Chiesa, G. Lipid phosphate phosphatase 3 in vascular pathophysiology (2018), Atherosclerosis, 271, 156-165 .
[Touat-Hamici 2016] Touat-Hamici, Z.; Weidmann, H.; Blum, Y.; Proust, C.; Durand, H.; Iannacci, F.; Codoni, V.; Gaignard, P.; Therond, P.; Civelek, M.; Karabina, S.A.; Lusis, A.J.; Cambien, F.; Ninio, E. Role of lipid phosphate phosphatase 3 in human aortic endothelial cell function (2016), Cardiovasc. Res., 112, 702-713 .
[Mu 2019] Mu, C.; Pan, C.; Han, Q.; Liu, Q.; Wang, Y.; Sang, J. Phosphatidate phosphatase Pah1 has a role in the hyphal growth and virulence of Candida albicans (2019), Fungal Genet. Biol., 124, 47-58 .
[Pillai 2017] Pillai, A.N.; Shukla, S.; Gautam, S.; Rahaman, A. Small phosphatidate phosphatase (TtPAH2) of Tetrahymena complements respiratory function and not membrane biogenesis function of yeast PAH1 (2017), J. Biosci., 42, 613-621 .
[Federico 2018] Federico, L.; Yang, L.; Brandon, J.; Panchatcharam, M.; Ren, H.; Mueller, P.; Sunkara, M.; Escalante-Alcalde, D.; Morris, A.J.; Smyth, S.S. Lipid phosphate phosphatase 3 regulates adipocyte sphingolipid synthesis, but not developmental adipogenesis or diet-induced obesity in mice (2018), PLoS ONE, 13, e0198063 .
[Mingorance 2018] Mingorance, L.; Castro, V.; Avila-Perez, G.; Calvo, G.; Rodriguez, M.J.; Carrascosa, J.L.; Perez-Del-Pulgar, S.; Forns, X.; Gastaminza, P. Host phosphatidic acid phosphatase lipin1 is rate limiting for functional hepatitis C virus replicase complex formation (2018), PLoS Pathog., 14, e1007284 .
[Hardman 2017] Hardman, D.; McFalls, D.; Fakas, S. Characterization of phosphatidic acid phosphatase activity in the oleaginous yeast Yarrowia lipolytica and its role in lipid biosynthesis (2017), Yeast, 34, 83-91 .
[Hardman 2018] Hardman, D.; Ukey, R.; Fakas, S. Phosphatidate phosphatase activity is induced during lipogenesis in the oleaginous yeast Yarrowia lipolytica (2018), Yeast, 35, 619-625 .